Mbd3 (MGI:MGI:1333812)
GO-CAM causal activity model. Organism: Mus musculus.

Annotated activities:
- Mbd3 has DNA binding [PMID 9774669]
- Mbd3 has chromatin binding; input Mt1 [PMID 16322236]
- Mbd3 acts causally upstream of or within obsolete histone acetylation (occurs in epiblast cell) [PMID 16462733]
- Mbd3 acts causally upstream of or within in utero embryonic development [PMID 17287250]
- Mbd3 acts causally upstream of or within tissue development (results in development of trophectoderm) [PMID 17287250]
- Mbd3 acts causally upstream of or within DNA methylation-dependent constitutive heterochromatin formation (input Mt1) [PMID 16322236]
- Mbd3 acts causally upstream of or within negative regulation of transcription by RNA polymerase II (input Mt1) [PMID 16322236]
- Mbd3 acts causally upstream of or within tissue development (results in development of epiblast) [PMID 17287250]
- Mbd3 has protein binding; input Smarca4 [PMID 16322236]
- Mbd3 has protein binding; input Mta1 [PMID 16462733]
- Mbd3 has protein binding; input L3mbtl2 [PMID 22770845]
- Mbd3 has protein binding; input Hdac1 [PMID 16462733]
- Mbd3 has protein binding; input Mta2 [PMID 16462733]
Other statements:
- Mbd3 (located in chromatin) [PMID 9774669]
- Mbd3 (located in cytoplasm) [PMID 17546630]
- Mbd3 (located in heterochromatin (part of inner cell mass; part of early embryonic cell (metazoa))) [PMID 14643676]
- Mbd3 (located in heterochromatin (part of trophectoderm; part of trophectodermal cell)) [PMID 14643676]
- Mbd3 (located in heterochromatin) [PMID 16322236]
- Mbd3 (located in not nucleolus) [PMID 17546630]
- Mbd3 (located in nucleus (part of 4-8 cell stage embryo)) [PMID 14643676]
- Mbd3 (located in nucleus (part of compacted morula)) [PMID 14643676]
- Mbd3 (located in nucleus (part of compacted morula)) [PMID 17287250]
- Mbd3 (located in nucleus (part of early embryonic cell (metazoa); part of embryo)) [PMID 20720167]
- Mbd3 (located in nucleus (part of mouse)) [PMID 17287250]
- Mbd3 (located in nucleus) [PMID 17546630]
- Mbd3 (part of NuRD complex) [PMID 16462733]
- Mbd3 (part of protein-containing complex) [PMID 19796622]